Roles of protein phosphatases in liver regeneration
The Emerging Role of Protein Phosphatase in Regeneration. Meiling Zhang, et al. Life (Basel). 2023 May;13(5). PMC10222229, F2

The roles of protein phosphatases in liver regeneration. During liver regeneration, PTP1B inhibits hepatocyte proliferation through the JNK and STAT3 signaling pathways, and is also required for TGF-β signaling to promote the termination of regeneration. PPM1A stimulates hepatocyte proliferation through the Hippo-YAP signaling pathway. In the termination stage of liver regeneration, PP2A enhances hepatocyte proliferation and delays the termination of regeneration through AKT-Cyclin D1 and PFKFB2-glycolysis pathways

Candidate Homo sapiens genes, from OCR of the figure and alias matching: STAT3, PPM1A, PFKFB2
